Caption: (a) The highest score network generated by IPA comprised 23 differentially expressed proteins (up-regulated proteins are displayed in red, whereas the down-regulated proteins are in green) plus additional interacting molecules that were not identified in this study (white). The network revealed 15 proteins in the context of cancer. Actin cytoskeleton signaling, integrin signaling and FAK signaling represent canonical pathways with 13, 10 and 6 identified proteins of the network, respectively. The proteins were grouped according to the canonical pathway or function. Fx: function and Cp: canonical pathway. (b) Representation of the top canonical pathway of actin cytoskeleton signaling.
Paper: Integrated Proteomics Identified Up-Regulated Focal Adhesion-Mediated Proteins in Human Squamous Cell Carcinoma in an Orthotopic Murine Model. Daniela C. Granato, et al. PLoS One. 2014;9(5):e98208. PMC4032327, F5
Pathway figure: Integrated Proteomics Identified Up-Regulated Focal Adhesion-Mediated Proteins in Human Squamous Cell Carcinoma in an Orthotopic Murine Model
